# Tulipalin B
KEGG compound C21187
Also called: (4S)-4-Hydroxy-3-methylideneoxolan-2-one

Properties
- Formula: C5H6O3
- Exact mass: 114.0317
- Mol weight: 114.0993

Reactions
- 6-Tuliposide B <=> Tulipalin B + D-Glucose (R11215, EC 4.2.99.23)

Cross-references
- CAS: 38965-80-9
- PubChem: 315431310
